# FN3K, fructosamine 3 kinase (Homo sapiens)

Lipid-related gene in the LIPID MAPS Proteome Database (LMP002852). Gene ID 64122. UniProt Q9H479.

Synonyms: -
Map Location: 17q25.3
EC Number: 2.7.1.-
Summary: A high concentration of glucose can result in non-enzymatic oxidation of proteins by reaction of glucose and lysine residues (glycation). Proteins modified in this way, fructosamines, are less active or functional. This gene encodes an enzyme which catalyzes the phosphorylation of fructosamines which may result in deglycation. [provided by RefSeq, Feb 2012]
GO function: fructosamine-3-kinase activity (NAS)
GO process: epithelial cell differentiation (IEP); fructoselysine metabolic process (NAS)
Domains: Fructosamine/Ketosamine-3-kinase; Protein kinase-like domain